Tritolyl Phosphates
Mus musculus, Comparative Toxicogenomics Database, MeSH D014317

Tritolyl Phosphates results in increased expression of mRNA:
- Cebpb, Fabp4, Lpl, Pparg (PMID 29410257)

Tritolyl Phosphates results in decreased activity of protein:
- Apeh, Bche, Ces1g (PMID 23085349)

Interactions in context:
- [tris(1,3-dichloro-2-propyl)phosphate co-treated with Tritolyl Phosphates co-treated with triphenyl phosphate] results in increased expression of ABCB11 mRNA (PMID 32360330)
- [tris(1,3-dichloro-2-propyl)phosphate co-treated with triphenyl phosphate co-treated with Tritolyl Phosphates] results in increased expression of AGRP mRNA (PMID 29112739, 33280148)
- [tris(1,3-dichloro-2-propyl)phosphate co-treated with Tritolyl Phosphates co-treated with triphenyl phosphate] results in increased expression of AGRP mRNA (PMID 32360330)
- ESR1 gene mutant form inhibits the reaction [[tris(1,3-dichloro-2-propyl)phosphate co-treated with triphenyl phosphate co-treated with Tritolyl Phosphates] results in increased expression of CACNA1G mRNA] (PMID 29112739)
- [tris(1,3-dichloro-2-propyl)phosphate co-treated with triphenyl phosphate co-treated with Tritolyl Phosphates] results in increased expression of CACNA1G mRNA (PMID 29112739)
- ESR1 gene mutant form inhibits the reaction [[tris(1,3-dichloro-2-propyl)phosphate co-treated with triphenyl phosphate co-treated with Tritolyl Phosphates] results in increased expression of CACNA1H mRNA] (PMID 29112739)
- [tris(1,3-dichloro-2-propyl)phosphate co-treated with triphenyl phosphate co-treated with Tritolyl Phosphates] results in increased expression of CACNA1H mRNA (PMID 29112739)
- ESR1 gene mutant form inhibits the reaction [[tris(1,3-dichloro-2-propyl)phosphate co-treated with triphenyl phosphate co-treated with Tritolyl Phosphates] results in increased expression of CACNA1I mRNA] (PMID 29112739)
- [tris(1,3-dichloro-2-propyl)phosphate co-treated with triphenyl phosphate co-treated with Tritolyl Phosphates] results in increased expression of CACNA1I mRNA (PMID 29112739)
- ESR1 gene mutant form inhibits the reaction [[tris(1,3-dichloro-2-propyl)phosphate co-treated with triphenyl phosphate co-treated with Tritolyl Phosphates] results in decreased expression of CARTPT mRNA] (PMID 29112739)
- [tris(1,3-dichloro-2-propyl)phosphate co-treated with triphenyl phosphate co-treated with Tritolyl Phosphates] results in decreased expression of CARTPT mRNA (PMID 29112739)
- ESR1 gene mutant form inhibits the reaction [[tris(1,3-dichloro-2-propyl)phosphate co-treated with triphenyl phosphate co-treated with Tritolyl Phosphates] results in decreased expression of CD36 mRNA] (PMID 29112739)
- [tris(1,3-dichloro-2-propyl)phosphate co-treated with triphenyl phosphate co-treated with Tritolyl Phosphates] results in decreased expression of CD36 mRNA (PMID 29112739)
- [tris(1,3-dichloro-2-propyl)phosphate co-treated with triphenyl phosphate co-treated with Tritolyl Phosphates] results in increased expression of CYP2B10 mRNA (PMID 29112739)
- [tris(1,3-dichloro-2-propyl)phosphate co-treated with Tritolyl Phosphates co-treated with triphenyl phosphate] results in increased expression of CYP2B10 mRNA (PMID 32360330)
- [tris(1,3-dichloro-2-propyl)phosphate co-treated with triphenyl phosphate co-treated with Tritolyl Phosphates] results in increased expression of CYP3A11 mRNA (PMID 29112739)
- ESR1 gene mutant form inhibits the reaction [[tris(1,3-dichloro-2-propyl)phosphate co-treated with triphenyl phosphate co-treated with Tritolyl Phosphates] results in decreased expression of CYP4A10 mRNA] (PMID 29112739)
- [tris(1,3-dichloro-2-propyl)phosphate co-treated with triphenyl phosphate co-treated with Tritolyl Phosphates] results in decreased expression of CYP4A10 mRNA (PMID 29112739)
- [tris(1,3-dichloro-2-propyl)phosphate co-treated with Tritolyl Phosphates co-treated with triphenyl phosphate] affects the expression of DGAT2 mRNA (PMID 32360330)
- ESR1 gene mutant form inhibits the reaction [[tris(1,3-dichloro-2-propyl)phosphate co-treated with triphenyl phosphate co-treated with Tritolyl Phosphates] results in decreased expression of and results in decreased secretion of INS1 protein] (PMID 29112739)
- ESR1 gene mutant form inhibits the reaction [[tris(1,3-dichloro-2-propyl)phosphate co-treated with triphenyl phosphate co-treated with Tritolyl Phosphates] results in decreased expression of and results in decreased secretion of LEP protein] (PMID 29112739)
- ESR1 gene mutant form inhibits the reaction [[tris(1,3-dichloro-2-propyl)phosphate co-treated with triphenyl phosphate co-treated with Tritolyl Phosphates] results in decreased expression of GHSR mRNA] (PMID 29112739)
- ESR1 gene mutant form inhibits the reaction [[tris(1,3-dichloro-2-propyl)phosphate co-treated with triphenyl phosphate co-treated with Tritolyl Phosphates] results in decreased expression of NPY mRNA] (PMID 29112739)
- ESR1 gene mutant form inhibits the reaction [[tris(1,3-dichloro-2-propyl)phosphate co-treated with triphenyl phosphate co-treated with Tritolyl Phosphates] results in decreased expression of NR0B2 mRNA] (PMID 29112739)
- ESR1 gene mutant form inhibits the reaction [[tris(1,3-dichloro-2-propyl)phosphate co-treated with triphenyl phosphate co-treated with Tritolyl Phosphates] results in increased expression of GHSR mRNA] (PMID 29112739)
- ESR1 gene mutant form inhibits the reaction [[tris(1,3-dichloro-2-propyl)phosphate co-treated with triphenyl phosphate co-treated with Tritolyl Phosphates] results in increased expression of INSR mRNA] (PMID 29112739)
- ESR1 gene mutant form inhibits the reaction [[tris(1,3-dichloro-2-propyl)phosphate co-treated with triphenyl phosphate co-treated with Tritolyl Phosphates] results in increased expression of KCNQ2 mRNA] (PMID 29112739)
- ESR1 gene mutant form inhibits the reaction [[tris(1,3-dichloro-2-propyl)phosphate co-treated with triphenyl phosphate co-treated with Tritolyl Phosphates] results in increased expression of KCNQ3 mRNA] (PMID 29112739)
- ESR1 gene mutant form inhibits the reaction [[tris(1,3-dichloro-2-propyl)phosphate co-treated with triphenyl phosphate co-treated with Tritolyl Phosphates] results in increased expression of KCNQ5 mRNA] (PMID 29112739)
- ESR1 gene mutant form inhibits the reaction [[tris(1,3-dichloro-2-propyl)phosphate co-treated with triphenyl phosphate co-treated with Tritolyl Phosphates] results in increased expression of KISS1 mRNA] (PMID 29112739)
- ESR1 gene mutant form inhibits the reaction [[tris(1,3-dichloro-2-propyl)phosphate co-treated with triphenyl phosphate co-treated with Tritolyl Phosphates] results in increased expression of LEPR mRNA] (PMID 29112739)
- ESR1 gene mutant form inhibits the reaction [[tris(1,3-dichloro-2-propyl)phosphate co-treated with triphenyl phosphate co-treated with Tritolyl Phosphates] results in increased expression of TRPC5 mRNA] (PMID 29112739)
- ESR1 gene mutant form results in decreased susceptibility to [tris(1,3-dichloro-2-propyl)phosphate co-treated with triphenyl phosphate co-treated with Tritolyl Phosphates] (PMID 29112739)
- [tris(1,3-dichloro-2-propyl)phosphate co-treated with triphenyl phosphate co-treated with Tritolyl Phosphates] results in decreased expression of ESR1 mRNA (PMID 29112739)
- [tris(1,3-dichloro-2-propyl)phosphate co-treated with Tritolyl Phosphates co-treated with triphenyl phosphate] results in increased expression of ESR1 mRNA (PMID 32360330)
- [tris(1,3-dichloro-2-propyl)phosphate co-treated with Tritolyl Phosphates co-treated with triphenyl phosphate] results in decreased expression of FASN mRNA (PMID 32360330)
- [tris(1,3-dichloro-2-propyl)phosphate co-treated with Tritolyl Phosphates co-treated with triphenyl phosphate] results in increased expression of FOXO1 mRNA (PMID 32360330)
- [tris(1,3-dichloro-2-propyl)phosphate co-treated with Tritolyl Phosphates co-treated with triphenyl phosphate] results in decreased expression of G6PC1 mRNA (PMID 32360330)
- [tris(1,3-dichloro-2-propyl)phosphate co-treated with triphenyl phosphate co-treated with Tritolyl Phosphates] results in increased expression of and results in increased secretion of GHRL protein (PMID 29112739)
- [tris(1,3-dichloro-2-propyl)phosphate co-treated with triphenyl phosphate co-treated with Tritolyl Phosphates] results in decreased expression of GHSR mRNA (PMID 29112739)
- [tris(1,3-dichloro-2-propyl)phosphate co-treated with triphenyl phosphate co-treated with Tritolyl Phosphates] results in increased expression of GHSR mRNA (PMID 29112739)
- [tris(1,3-dichloro-2-propyl)phosphate co-treated with triphenyl phosphate co-treated with Tritolyl Phosphates] results in decreased expression of and results in decreased secretion of INS1 protein (PMID 29112739)
- [tris(1,3-dichloro-2-propyl)phosphate co-treated with triphenyl phosphate co-treated with Tritolyl Phosphates] results in increased expression of INSR mRNA (PMID 29112739)
- [tris(1,3-dichloro-2-propyl)phosphate co-treated with Tritolyl Phosphates co-treated with triphenyl phosphate] results in decreased expression of INSR mRNA (PMID 32360330)
- [tris(1,3-dichloro-2-propyl)phosphate co-treated with triphenyl phosphate co-treated with Tritolyl Phosphates] results in increased expression of KCNQ2 mRNA (PMID 29112739)
- [tris(1,3-dichloro-2-propyl)phosphate co-treated with triphenyl phosphate co-treated with Tritolyl Phosphates] results in increased expression of KCNQ3 mRNA (PMID 29112739)
- [tris(1,3-dichloro-2-propyl)phosphate co-treated with triphenyl phosphate co-treated with Tritolyl Phosphates] results in increased expression of KCNQ5 mRNA (PMID 29112739)
- [tris(1,3-dichloro-2-propyl)phosphate co-treated with triphenyl phosphate co-treated with Tritolyl Phosphates] results in increased expression of KISS1 mRNA (PMID 29112739)
- [tris(1,3-dichloro-2-propyl)phosphate co-treated with Tritolyl Phosphates co-treated with triphenyl phosphate] results in decreased expression of KISS1 mRNA (PMID 32360330)
- [tris(1,3-dichloro-2-propyl)phosphate co-treated with triphenyl phosphate co-treated with Tritolyl Phosphates] results in decreased expression of and results in decreased secretion of LEP protein (PMID 29112739)
- [tris(1,3-dichloro-2-propyl)phosphate co-treated with triphenyl phosphate co-treated with Tritolyl Phosphates] results in increased expression of LEPR mRNA (PMID 29112739)
- [tris(1,3-dichloro-2-propyl)phosphate co-treated with Tritolyl Phosphates co-treated with triphenyl phosphate] results in decreased expression of LEPR mRNA (PMID 32360330)
- [tris(1,3-dichloro-2-propyl)phosphate co-treated with triphenyl phosphate co-treated with Tritolyl Phosphates] results in decreased expression of NPY mRNA (PMID 29112739)
- [tris(1,3-dichloro-2-propyl)phosphate co-treated with triphenyl phosphate co-treated with Tritolyl Phosphates] results in decreased expression of NR0B2 mRNA (PMID 29112739)
- [tris(1,3-dichloro-2-propyl)phosphate co-treated with triphenyl phosphate co-treated with Tritolyl Phosphates] results in increased activity of NR1I2 protein (PMID 29112739)
- [tris(1,3-dichloro-2-propyl)phosphate co-treated with triphenyl phosphate co-treated with Tritolyl Phosphates] results in increased activity of NR1I3 protein (PMID 29112739)
- [tris(1,3-dichloro-2-propyl)phosphate co-treated with Tritolyl Phosphates co-treated with triphenyl phosphate] results in increased expression of PDYN mRNA (PMID 32360330)
- [tris(1,3-dichloro-2-propyl)phosphate co-treated with triphenyl phosphate co-treated with Tritolyl Phosphates] results in increased expression of POMC mRNA (PMID 29112739)
- [tris(1,3-dichloro-2-propyl)phosphate co-treated with triphenyl phosphate co-treated with Tritolyl Phosphates] results in increased expression of PPARG mRNA (PMID 29112739)
- [tris(1,3-dichloro-2-propyl)phosphate co-treated with Tritolyl Phosphates co-treated with triphenyl phosphate] results in increased expression of PPARG mRNA (PMID 32360330)
- [tris(1,3-dichloro-2-propyl)phosphate co-treated with Tritolyl Phosphates co-treated with triphenyl phosphate] results in increased expression of TAC2 mRNA (PMID 32360330)
- [tris(1,3-dichloro-2-propyl)phosphate co-treated with triphenyl phosphate co-treated with Tritolyl Phosphates] results in increased expression of TRPC5 mRNA (PMID 29112739)

Effects on cell and tissue processes:
- [tris(1,3-dichloro-2-propyl)phosphate co-treated with triphenyl phosphate co-treated with Tritolyl Phosphates] affects male genitalia development, in Genitalia (PMID 33280148)
- Tritolyl Phosphates affects mitochondrion organization, in Spermatogonia, Cell Line (PMID 35135005)
- Tritolyl Phosphates results in increased positive regulation of lipid storage, in 3T3-L1 Cells (PMID 29410257)
- [tris(1,3-dichloro-2-propyl)phosphate co-treated with Tritolyl Phosphates co-treated with triphenyl phosphate] results in increased positive regulation of multicellular organism growth, in Body Regions (PMID 32360330)
- Tritolyl Phosphates results in increased positive regulation of progesterone secretion, in Leydig Cells, Cell Line, Tumor (PMID 26794138)
- Tritolyl Phosphates results in increased positive regulation of superoxide anion generation, in Leydig Cells, Cell Line, Tumor (PMID 26794138)
- [tris(1,3-dichloro-2-propyl)phosphate co-treated with Tritolyl Phosphates co-treated with triphenyl phosphate] affects urogenital system development, in Urogenital System (PMID 32360330)
